Organism: Rickettsia akari (strain Hartford)

Sub-pathway: AMP from ADP
Step 1 of 1: Adenylate kinase, gene adk (A1C_05000), UniProt A8GPC9, EC 2.7.4.3
  AMP + ATP = 2 ADP [RHEA:12973]
  Location: Cytoplasm
  Function: Catalyzes the reversible transfer of the terminal phosphate group between ATP and AMP. Plays an important role in cellular energy homeostasis and in adenine nucleotide metabolism.
  Evidence for the pathway: by sequence model

Pathway: AMP biosynthesis via salvage pathway (purine metabolism) in Rickettsia akari (strain Hartford).
